Increase, Mis-timed ecdysone receptor-responsive nuclear receptor cascade
Key event 2373, AOP-Wiki

Level of organisation: Cellular
Upstream events: Increase, Ecdysone receptor hyperactivation
Downstream events: Decrease, Circulating ecdysis triggering hormone

Part of:
- Ecdysone receptor hyperactivation leading to mortality via mis-timed activation of nuclear receptor cascade (AOP 342, as key event)